Class: transporter

Ligands:
- 7ACC2 (inhibitor, inhibition; pIC50 8.0; human; PMID 24095010)
- AZD3965 (inhibitor, inhibition; pKi 7.7; human; PMID 29050199)
- BAY-8002 (inhibitor; pIC50 8.3; human; PMID 30115664)

Target: Monocarboxylate transporter 2
Family: SLC16 family of monocarboxylate transporters
Genes: human SLC16A7; mouse Slc16a7; rat Slc16a7